GadX DNA-binding transcriptional dual regulator (HTH-type transcriptional regulator GadX, gadX, UniProt P37639)

Organism: Escherichia coli K-12

Function:
Positively regulates the expression of about fifteen genes involved in acid resistance such as gadA, gadB and gadC. Depending on the conditions (growth phase and medium), can repress gadW.

Reactions it takes part in:
GadX DNA-binding transcriptional dual regulator => GadX DNA-binding transcriptional dual regulator